Relations of Homo sapiens RPL13AP16 in Comparative Toxicogenomics Database, through Pathway Commons

RPL13AP16 is affected by chloropicrin [PMID 26352163]; temozolomide [PMID 31758290].